7 reactions in ModelSEED biochemistry, ordered through shared intermediates.

1. rxn41914 | unnamed reaction | ATP + CoA + Isovaleric acid <=> PPi + AMP + Isovaleryl-CoA | EC 6.2.1.1; dG'0 -2.8 +/- 0.4 kcal/mol (eQuilibrator)
2. rxn03637 | Isovaleryl-CoA:malonyl-CoA acyltransferase | 3 H+ + 3 Malonyl-CoA + Isovaleryl-CoA => 4 CoA + 3 CO2 + 3-Methyl-1-(2,4,6-trihydroxyphenyl)butan-1-one | EC 2.3.1.156
3. rxn24458 | RXN-7811.c | DMAPP + 3-Methyl-1-(2,4,6-trihydroxyphenyl)butan-1-one => PPi + 4-prenylphlorisovalerophenone | EC 2.5.1.-
4. rxn24457 | RXN-7810.c | DMAPP + 4-prenylphlorisovalerophenone => PPi + deoxyhumulone | EC 2.5.1.-, 2.5.1.137
5. rxn24455 | RXN-7807.c | O2 + H+ + deoxyhumulone => H2O + Humulone
6. rxn47136 | unnamed reaction | DMAPP + deoxyhumulone => PPi + H+ + Lupulone
7. rxn47263 | unnamed reaction | O2 + deoxyhumulone + Donor-H2 <=> H2O + Humulone + Acceptor

These steps belong to the MetaCyc pathway lupulone and humulone biosynthesis.
Classes: Terpenophenolic Biosynthesis; Metabolic Clusters; Secondary Metabolite Biosynthesis
Contained in: superpathway of bitter acids biosynthesis